# Rifamycin W <=> Rifamycin Z
KEGG reaction R06993

## Equation
Rifamycin W <=> Rifamycin Z

## Compounds
- Rifamycin W (C12247, C35H45NO11)
- Rifamycin Z (C14723, C35H41NO11)

## Substrate-product pairs
- Rifamycin W / Rifamycin Z (RC01748)

## Pathways
- Biosynthesis of ansamycins (map01051)
- Biosynthesis of secondary metabolites (map01110)
